Organism: Paraburkholderia xenovorans (strain LB400)

Sub-pathway: protoheme from protoporphyrin-IX
Step 1 of 1: Ferrochelatase, gene hemH (Bxeno_A0496), UniProt Q145F5, EC 4.98.1.1
  heme b + 2 H(+) = protoporphyrin IX + Fe(2+) [RHEA:22584]
  Location: Cytoplasm
  Evidence for the pathway: by sequence model

Pathway: protoheme biosynthesis (porphyrin-containing compound metabolism) in Paraburkholderia xenovorans (strain LB400).
